Regulon: Zur regulon
Species: Clostridium kluyveri DSM 555
Database: RegPrecise 3
Biological process: Zinc homeostasis
Effector: Zinc ion, (Zn2+)
Regulator family: FUR
Regulator locus tag: CKL_3342
Regulog: Zur - Clostridia-1
Regulator type: Transcription factor
Regulation mode: repressor
Size: 9 genes in 5 operons
Method: comparative genomics reconstruction; positions are relative to the first gene's start codon

Regulated operons:
Operon znuA
  Site: TAGATGCAAACCATTTGCATCTA at -53 (score 5.9)
  znuA (CKL_3051): Zinc ABC transporter, periplasmic-binding protein ZnuA
Operon yciC-CAC1592-CAC1591
  Site: TAAATGCTAATAATTTGCATTTA at -79 (score 6.4)
  yciC (CKL_2453): Putative metal chaperone, involved in Zn homeostasis, GTPase of COG0523 family
  CAC1592 (CKL_2452): ABC transporter, permease protein
  CAC1591 (CKL_2451): ABC transporter, substrate-binding protein
Operon znuC-znuB
  Site: TATTTGCAAATCACTTGCAACTA at -112 (score 5.8)
  znuC (CKL_2905): Zinc ABC transporter, ATP-binding protein ZnuC
  znuB (CKL_2906): Zinc ABC transporter, inner membrane permease protein ZnuB
Operon rpsD2
  Site: ATATTGAACATCATTTTCAATTA at -152 (score 5.8)
  rpsD2 (CKL_2190): SSU ribosomal protein S4p paralog
Operon fld-CAC0588
  Site: TATATGATAATGATTTTCATTAT at -56 (score 5.7)
  fld (CKL_2165): Flavodoxin
  CAC0588 (CKL_2164): conserved hypothetical protein
